RPS4X (ribosomal protein S4, X-linked)
Signalling relations curated in SPIKE. Organism: Homo sapiens.

- Member of: 40S ribosomal complex (complex); Ribosomal proteins (family)
- Interacts with: HNRNPH3 (IP) [PMID 16169070]; HSP90AB1 (Y2H) [PMID 16263121, 17145710]; MAP3K1 (Y2H) [PMID 14743216, 17145710]; ACTB (Y2H) [PMID 17145710]; NFKB2 (Y2H) [PMID 14743216, 17145710]; MAP4K4 [PMID 14743216]; MCM2 (IP) [PMID 16169070]; MAP3K14 (Y2H) [PMID 14743216, 17145710]